Pathway: CMP-3-deoxy-D-manno-octulosonate biosynthesis
Organism: Elusimicrobium minutum (strain Pei191)

Class: Nucleotide-sugar biosynthesis

Sub-pathway: CMP-3-deoxy-D-manno-octulosonate from 3-deoxy-D-manno-octulosonate and CTP
Step 1 of 1: 3-deoxy-manno-octulosonate cytidylyltransferase, gene kdsB (Emin_0903), UniProt B2KD62, EC 2.7.7.38
  3-deoxy-alpha-D-manno-oct-2-ulosonate + CTP = CMP-3-deoxy-beta-D-manno-octulosonate + diphosphate [RHEA:23448]
  Location: Cytoplasm
  Evidence for the pathway: by sequence model
